# Akt/GSK3B signaling pathway
Organism: Homo sapiens
Source: CPAD, pathway

Members (7):
CLCN3, SCAND3, SLIT2, TGFA, TRPM8, TWIST2, UBD